Organism: Homo sapiens

Receptors in cell-cell communication lists:
F2RL1 (Proteinase-activated receptor 2): listed by CellChatDB v2; KLK signalling; secreted signaling; PMID 35102281, 33543017

Ligand: KLK5
Protein name: Kallikrein-5